# lactate dehydrogenase (NAD+,ferredoxin) subunit LctC
KEGG ortholog K26114
Symbol: lctC

## Reactions catalysed
- (R)-Lactate + 2 NAD+ + 2 Reduced ferredoxin <=> Pyruvate + 2 NADH + 2 Oxidized ferredoxin (R13049)
- (S)-Lactate + 2 NAD+ + 2 Reduced ferredoxin <=> Pyruvate + 2 NADH + 2 Oxidized ferredoxin (R13050)

## Pathways
- Pyruvate metabolism (map00620)
- Metabolic pathways (map01100)
